Organism: Sodalis glossinidius (strain morsitans)

Member: Trehalose-6-phosphate synthase, gene otsA (SG1241), UniProt Q2NTK9, EC 2.4.1.15
  D-glucose 6-phosphate + UDP-alpha-D-glucose = alpha,alpha-trehalose 6-phosphate + UDP + H(+) [RHEA:18889]
  Evidence for the pathway: by similarity

Pathway: trehalose biosynthesis (glycan biosynthesis) in Sodalis glossinidius (strain morsitans).
